Organism: Rippkaea orientalis (strain PCC 8801 / RF-1) (Cyanothece sp. (strain PCC 8801))

Member: Bifunctional protein GlmU, gene glmU (PCC8801_4359), UniProt B7JVE8, EC 2.7.7.23, 2.3.1.157
  alpha-D-glucosamine 1-phosphate + acetyl-CoA = N-acetyl-alpha-D-glucosamine 1-phosphate + CoA + H(+) [RHEA:13725]
  N-acetyl-alpha-D-glucosamine 1-phosphate + UTP + H(+) = UDP-N-acetyl-alpha-D-glucosamine + diphosphate [RHEA:13509]
  Cofactors: Mg(2+)
  Location: Cytoplasm
  Evidence for the pathway: by sequence model
Member: UDP-3-O-acylglucosamine N-acyltransferase, gene lpxD (PCC8801_1516), UniProt B7JUM7, EC 2.3.1.191
  a UDP-3-O-[(3R)-3-hydroxyacyl]-alpha-D-glucosamine + a (3R)-hydroxyacyl-[ACP] = a UDP-2-N,3-O-bis[(3R)-3-hydroxyacyl]-alpha-D-glucosamine + holo-[ACP] + H(+) [RHEA:53836]
  Evidence for the pathway: by sequence model

Pathway: LPS lipid A biosynthesis (bacterial outer membrane biogenesis) in Rippkaea orientalis (strain PCC 8801 / RF-1) (Cyanothece sp. (strain PCC 8801)).
